Caption: Working model of DesK-DesR allosteric regulation. (A) Superposition of the active (blue) and inactive (yellow) conformations of the REC domain of DesR, illustrated in cartoon representations. BeF3− is bound to Asp54. Mg2+ is shown as a purple sphere. The direct link between the α1 shift and the competent position of Mg-coordinating Asp9 is highlighted. (B) Same orientation as in panel A, showing in solid colors the superposition between the active (cyan) and inactive (green) conformations of VraR (). Note the side chain of Asp10, which, in concert with the movement of helix α1, shifts its side chain away from the cation coordination sphere. In a transparent representation (red), the equivalent Asp14 of inactive NarL () is highlighted adopting a similar distant position. RR468 () displays the same Asp10 rearrangement (not shown for clarity). (C) The calculated model of DesK-DesR complex is shown in the same orientation as in the previous panels. DesK is green, and the color code for the active and inactive forms of DesR are identical to those in panel A. Note the predicted favorable interactions between the active state of DesR and the kinase with contacts between the α1 helices of both partners (DesK Leu200 is predicted to occupy a position similar to that of/ DesR Met12 in the DesR homodimer). Phosphorylatable His188 is shown as a reference. (D) The cell membrane is shown at the top. Depicted is the three-state conformational transition of DesK based on the structural data we have previously reported (); the 3D structure of its transmembrane domain is still not known. The asymmetric structure adopted by P-DesK forms a phosphotransfer complex with DesR, shifting the conformational equilibrium of the RR population toward the active state (preactivation) and transferring the phosphate. P-DesR increases the half-life of the active conformation, allowing for functional dimers to form. In the absence of phosphorylation (e.g., nonphosphorylatable DesR mutant variants), a higher DesR concentration is essential for stabilization of the activated conformation (see in the supplemental material). The pathway is shut down by DesK in its phosphatase state, forming a complex with monomeric P~DesR. The DesR dimer binds first the high-affinity (RA) and then the lower-affinity (RB) DNA-binding site (). DesR dimer-dimer interactions through the α4β6α6 interface seem crucial to the achievement of full RB occupancy. RNAP, RNA polymerase.
Paper: Allosteric Activation of Bacterial Response Regulators: the Role of the Cognate Histidine Kinase Beyond Phosphorylation. Felipe Trajtenberg, et al. mBio. 2014 Nov-Dec;5(6):e02105-14. PMC4251995, F6
Pathway figure: Working model of DesK-DesR allosteric regulation
